Operon: pyrD
Species: Escherichia coli K-12 MG1655
Database: RegulonDB 14.5
Location: 1004768-1005778, forward strand
Promoter sequences: the transcription start is the capital letter

Genes in order:
1. pyrD (b0945): dihydroorotate dehydrogenase, type 2

Transcription units:
- pyrD, from promoter pyrDp (sigma70), start -36 from pyrD, sequence acgtttgcgttttttttgccgcaggtcaattcccttttggtccgaactcgcacataatacGcccccggtttgcacaccggg; repressed by PurR-hypoxanthine, Fis. Unrated evidence, PMID 23563322.
